Type: peptide

Targets:
- OT receptor [OXTR] (agonist, full agonist; pKi 7.1-7.7; human; PMID 12446593, 16158071)
- V1A receptor [AVPR1A] (agonist, full agonist; pKi 7.1; human; PMID 12446593)
- V1B receptor [AVPR1B] (agonist, full agonist, selective; pKi 9.0-9.7; human; PMID 12446593, 16158071)
- V2 receptor [AVPR2] (agonist, full agonist; pKi 6.5; human; PMID 12446593)

Ligand: d[Cha4]AVP